Disease: Hajdu-Cheney syndrome
KEGG disease H00623
Category: Musculoskeletal disease

Hajdu-Cheney syndrome (HJCYS) is a rare connective tissue disorder characterized by acro-osteolysis, osteoporotic changes of the spine/long bones of extremities, and insufficient ossification of the skull. Disturbed notch pathway that plays a role in bone formation leads to these anomalies.

Genes:
- NOTCH2 (notch receptor 2)

Pathways:
- Notch signaling pathway (hsa04330)

Networks:
- NOTCH signaling (nt06511)

Classification:
- Human diseases in ICD-11 classification > 15 Diseases of the musculoskeletal system or connective tissue > Osteopathies or chondropathies > FB86  Disorders associated with bone growth
- Pathway-based classification of diseases > Signal transduction > nt06511  NOTCH signaling

Cross-references:
- ICD-11: FB86.2
- MeSH: D031845
- OMIM: 102500

References:
- Majewski J et al. Mutations in NOTCH2 in families with Hajdu-Cheney syndrome. Hum Mutat 32:1114-7 (2011) doi:10.1002/humu.21546
- Isidor B et al. Truncating mutations in the last exon of NOTCH2 cause a rare skeletal disorder with osteoporosis. Nat Genet 43:306-8 (2011) doi:10.1038/ng.778
- Brennan AM and Pauli RM. Hajdu--Cheney syndrome: evolution of phenotype and clinical problems.
